Impg2 (MGI:MGI:3044955)
GO-CAM causal activity model. Organism: Mus musculus.

Annotated activities:
- Impg2 has heparin binding [direct assay: PMID 15044457]
- Impg2 has hyaluronic acid binding [direct assay: PMID 15044457]
- Impg2 acts causally upstream of or within intracellular protein localization (input Impg1; ends in interphotoreceptor matrix) [mutant phenotype: PMID 32265257]
- Impg2 acts causally upstream of or within extracellular matrix organization (input chondroitin sulfate) [mutant phenotype: PMID 32265257]
- Impg2 acts causally upstream of or within retina morphogenesis in camera-type eye [mutant phenotype: PMID 32265257]
Other statements:
- Impg2 (located in extracellular matrix (part of pigmented retinal epithelium)) [author statement supported by traceable reference: PMID 15044457]
- Impg2 (located in interphotoreceptor matrix (part of retina)) [direct assay: PMID 32265257]
- Impg2 (part of signaling receptor complex) [sequence orthology: PMID 23382219]